thiamine diphosphate biosynthesis III (Staphylococcus)

Organisms with evidence: Bacillus subtilis subsp. subtilis str. 168, Arabidopsis thaliana, Saccharomyces cerevisiae
Source: MetaCyc

Identifier: PWY-6907
Synonyms: vitamin B1 biosynthesis III; thiamin diphosphate biosynthesis III (Staphylococcus)
Pathway class: Thiamine Diphosphate Biosynthesis
Expected taxonomic range: Bacteria

Reactions in order:
1. 2-(2-carboxy-4-methylthiazol-5-yl)ethyl phosphate + 4-amino-2-methyl-5-(diphosphooxymethyl)pyrimidine + 2 H+ => thiamine phosphate + CO2 + diphosphate (EC 2.5.1.3; RXN-12610)
   enzyme: thiamine phosphate synthase, encoded by thiE
   enzyme: thiamine-phosphate diphosphorylase [Bacillus subtilis], encoded by thiE (BSU38290)
2. thiamine phosphate + H2O => thiamine + phosphate (EC 3.1.3.100; RXNQT-4191)
   enzyme: thiamine phosphate phosphatase [Arabidopsis thaliana], encoded by TH2 (At5g32470); located in cytosol
   enzyme: thiamin phosphate phosphatase [Arabidopsis thaliana], encoded by AT4G29530 (At4g29530)
   enzyme: thiamine monophosphate phosphatase, gene not recorded
   enzyme: acid phosphatase, encoded by rsgA
3. thiamine + ATP => H+ + thiamine diphosphate + AMP (EC 2.7.6.2; THIAMIN-PYROPHOSPHOKINASE-RXN)
   enzyme: thiamine pyrophosphokinase, gene not recorded
   enzyme: thiamine pyrophosphokinase [Saccharomyces cerevisiae], encoded by THI80 (YOR143C)
   enzyme: thiamine pyrophosphokinase [Bacillus subtilis], encoded by thiN (BSU15800)
   enzyme: thiamine pyrophosphokinase [Arabidopsis thaliana], encoded by TPK2 (At2g44750), TPK1 (At1g02880)
   enzyme: thiamine diphosphokinase, encoded by thiN

Genes (8): thiE, TH2, AT4G29530, rsgA, THI80, thiN, TPK2, TPK1
